Catsperb (MGI:MGI:2443988)
Organism: Mus musculus
Type: Gene Ontology causal activity model

Annotated activities:
- Catsperb acts causally upstream of or within sperm capacitation (occurs in testis) [author statement supported by traceable reference: PMID 18689890]
- Catsperb has protein binding; input Catsper1 [physical interaction: PMID 17478420]
Other statements:
- Catsperb (located in cilium) [direct assay: PMID 17478420]
- Catsperb (part of monoatomic ion channel complex (part of testis)) [author statement supported by traceable reference: PMID 18689890]